4-MMP (cpd32364) in ModelSEED biochemistry

formula C6H12OS, charge 0, mass 132.22; SMILES CC(=O)CC(C)(C)S; InChIKey QRNZMFDCKKEPSX-UHFFFAOYSA-N

Synonyms: 4-mercapto-4-methylpentan-2-one; 4-methyl-4-sulfanylpentan-2-one

MetaCyc CPD-21116

Formed in:
- 4-methyl-4-sulfanylpentan-2-one-[Cys] conjugate <=> Dehydroalanine + 4-MMP (rxn42258)
- H2O + 4-methyl-4-sulfanylpentan-2-one-[Cys] conjugate <=> NH3 + Pyruvate + 4-MMP (rxn46639)